Dengue-2 interactions with complement and coagulation cascades
Organism: Homo sapiens. WikiPathways WP3896.
Classified as: dengue disease; complement system pathway; infectious disease pathway; coagulation cascade pathway; kallikrein-kinin cascade pathway

Dengue virus infection can give rise to hemorrhagic shock. Highlighted in red are Dengue-2 structural protein interactions with human proteins involved in coagulation, building upon the complement and coagulation cascades described in http://wikipathways.org/index.php/Pathway:WP558 by the following text:

Blood coagulation is a series of coordinated and calcium-dependent proenzyme-to-serine protease conversions likely to be localized on the surfaces of activated cells in vivo. It culminates in the formation of thrombin, the enzyme responsible for the conversion of soluble fibrinogen to the insoluble fibrin clot.
The kallikrein-kinin system is an endogenous metabolic cascade, triggering of which results in the release of vasoactive kinins (bradykinin-related peptides). Kinin peptides are implicated in many physiological and pathological processes including the regulation of blood pressure and sodium homeostasis, inflammatory processes, and the cardioprotective effects of preconditioning.
Complement is a system of plasma proteins that is activated by the presence of pathogens. There are three pathways of complement activation: the classical pathway, the lectin pathway, and the alternative pathway. All of these pathways generate a crucial enzymatic activity that, intern, generates the effector molecules of complement. The three main consequences of complement activation are the opsonization of pathogens, the recruitment of inflammatory and immunocompetent cells, and the direct killing of pathogens.
Source: KEGG (http://www.genome.jp/dbget-bin/www_bget?pathway:map04610)

Interactions (the order is not curated; it follows the arrows of the diagram):
1. TFPI inhibits (F7, F3)
2. TFPI -- (F10, F5)
3. (F7, F3) leads to (F10, F5)
4. (F10, F5) inhibits F2R
5. (F10, F5) leads to F2
6. F2R leads to Platelet, monocyte, lymphocyte, endothelial cells, smooth muscle cells activation, etc (dashed line)
7. F2 leads to F2R + (F7, F3)
8. F2 leads to FGB
9. FGB leads to Fibrin monomer
10. Fibrin monomer leads to Clot (dashed line)
11. Clot leads to Fibrin degradation products (promoted by PLG; dashed line)
12. Vascular injury leads to (F7, F3) (dashed line)
13. SERPIND1 inhibits F2
14. CPB2 inhibits Fibrin monomer
15. F13B leads to Fibrin monomer
16. (SERPINA5, SERPINA1, A2M, SERPINC1) inhibits (F10, F5)
17. (SERPINA5, SERPINA1, A2M, SERPINC1) inhibits Thrombin
18. (SERPINA5, SERPINA1, A2M, SERPINC1) inhibits 109821
19. (SERPINA5, SERPINA1, A2M, SERPINC1) inhibits (F8, F9, VWF)
20. (SERPINA5, SERPINA1, A2M, SERPINC1) inhibits (PROC, PROS1)
21. Thrombin leads to THBD + 109821 + F13B
22. THBD leads to (PROC, PROS1)
23. (PROC, PROS1) leads to (F10, F5) + (F8, F9, VWF)
24. (PROC, PROS1) leads to SERPINE1
25. SERPINE1 inhibits PLAT
26. 109821 leads to (F8, F9, VWF)
27. (F8, F9, VWF) leads to (F10, F5)
28. (F8, F9, VWF) inhibits (F10, F5)
29. (PLAT, PLAU) leads to PLAUR
30. (PLAT, PLAU) leads to PLG
31. PLAUR leads to Cell adhesion, migration, proliferation, etc (dashed line)
32. PLG leads to Fibrin degradation products
33. PLG -- C7
34. PLG leads to C3 Convertase (dashed line)
35. C7 -- CLU
36. CLU -- PrM/Cap
37. CLU inhibits C9
38. C9 inhibits Cell lysis
39. C3 Convertase leads to (C3, H2-BF (CFB))
40. C3 Convertase leads to Hc (CLTC)
41. C3 Convertase leads to CR2:CR1 complex
42. (C3, H2-BF (CFB)) leads to C3 Convertase (stimulated by ADN (CFD))
43. Hc (CLTC) leads to Cell lysis (promoted by (C7, C6, C8G, C9); dashed line)
44. Collagen, basement membrane, activated platelets, etc. leads to F12 (dashed line)
45. F12 leads to 109821
46. F12 leads to PLG + KLKB1
47. F12 leads to (C3, H2-BF (CFB)) (dashed line)
48. KLKB1 leads to PLG
49. KLKB1 leads to KNG1
50. KNG1 leads to F12 (with KLKB1)
51. KNG1 leads to Bradykinin
52. Bradykinin leads to BDKRB1
53. BDKRB1 leads to Cell adhesion, migration, proliferation, etc (dashed line)
54. SERPINF2 inhibits PLG
55. (CRRY, MCP (CD46), Daf2, Daf1 (CD55)) inhibits C3 Convertase
56. CFH inhibits (C3, H2-BF (CFB))
57. CFI inhibits C3 Convertase
58. CD59A inhibits (C7, C6, C8G, C9)
59. Zymosan, insulin, etc. leads to (C3, H2-BF (CFB)) (dashed line)
60. MBL1 (LMAN1) -- (MASP2, MASP1)
61. (MASP2, MASP1) leads to (C2, C4 (C4B))
62. (C2, C4 (C4B)) leads to C3 Convertase
63. (C2, C4 (C4B)) leads to C5R1 (C5AR1):C3AR1 complex (with Hc (CLTC), C3 Convertase)
64. Antibody/antigen complex -- C1S:C1QG (C1QC):C1R:C1QB:C1QA complex
65. C1S:C1QG (C1QC):C1R:C1QB:C1QA complex leads to (C2, C4 (C4B))
66. PrM/Cap -- APOA2
67. APOA2 inhibits (C2, C4 (C4B))
68. SERPING1 inhibits C1S:C1QG (C1QC):C1R:C1QB:C1QA complex

Genes and proteins (61): C2, PLAT, CFD, F8, SERPINA5, F9, F2R, CLU, SERPINA1, TFPI, CFH, FGB, KLKB1, MASP2, C5AR1, A2M, CD46, APOA2, F13B, F10, F7, CR2, F3, SERPING1, C1S, C1QC, BDKRB1, C7, F5, VWF, PLAU, SERPINF2, C3AR1, THBD, CLTC, CFI, F2, C1R, PROC, CD55, PROS1, PLAUR, C1QB, SERPINE1, C6, C1QA, C8G, F12, LMAN1, C9, SERPINC1, 109821, PLG, SERPIND1, C3, CFB, MASP1, CPB2, C4B, KNG1, CR1

Metabolites: Fibrin monomer (CAS 9001-31-4), Bradykinin (CAS 58-82-2)

Diagram labels: Legend; Coagulation cascade; Disease; Extrinsic pathway; Metabolite; Metabolite marker; Protein; Pathway; Cross-linked fibrin polymer; Conversion; Binding; Catalysis; Connection to disease; Degradation; Theoretical, based on host-pathogen interactome study; Kinin kallikrein system; Fibrinolytic system; Complement cascade; Alternative pathway; Lectin Pathway; C3b/Bb; C4b/2a; membrane attack complex; C3b; Classical Pathway; C5a; C4a; C3a; Mediators; Muscle contraction, Chemotaxis, Phagocyte recruitment Inflammation, etc.; C3b/4b, C3b, C3d
Notes on components:
- C7: MGI:88235 LL:109828
Literature for components:
- PrM/Cap: PMID 21281507
References:
- Folly BB et al. (2011) Dengue-2 structural proteins associate with human proteins to produce a coagulation and innate immune response biased interactome. BMC Infect Dis.. PMID 21281507